An enzyme class
Reactions measured:
- 2 H2O + Carbon disulfide <-> CO2 + 2 Hydrogen sulfide
- H2O + Carbonyl sulfide <-> CO2 + Hydrogen sulfide

EC 3.13.1.5, carbon disulfide hydrolase (SABIO-RK enzyme)
Other names: carbon disulfide lyase; CS2-converting enzyme; carbon disulphide-lyase (decarboxylating)
Class: Hydrolases > Acting on carbon-sulfur bonds > Acting on carbon-sulfur bonds